RHEA:69667: luteolin 4'-O-beta-D-glucoside + H2O = luteolin + beta-D-glucose

Left side:
- luteolin 4'-O-beta-D-glucoside [luteolin 4'-O-β-D-glucoside(1−)]: CHEBI:187903; formula C21H19O11, charge -1; SMILES O=c1cc(-c2ccc(O[C@@H]3O[C@H](CO)[C@@H](O)[C@H](O)[C@H]3O)c(O)c2)oc2cc([O-])cc(O)c12
- H2O [water]: CHEBI:15377; formula H2O, charge 0; SMILES O
Right side:
- luteolin [luteolin-7-olate]: CHEBI:57545; formula C15H9O6, charge -1; SMILES O=c1cc(-c2ccc(O)c(O)c2)oc2cc([O-])cc(O)c12
- beta-D-glucose [β-D-glucose]: CHEBI:15903; formula C6H12O6, charge 0; SMILES OC[C@H]1O[C@@H](O)[C@H](O)[C@@H](O)[C@@H]1O
Reaction SMILES (left to right): O=C1C=C(C2=CC=C(O[C@@H]3O[C@H](CO)[C@@H](O)[C@H](O)[C@H]3O)C(O)=C2)OC2=C1C(O)=CC([O-])=C2.[H]O[H]>>O=C1C=C(C2=CC=C(O)C(O)=C2)OC2=CC([O-])=CC(O)=C12.OC[C@H]1O[C@@H](O)[C@H](O)[C@@H](O)[C@@H]1O
Status: approved, chemically balanced.
Comment: Published in: "The configurations at the anomeric carbon of the reaction products of some digestive carbohydrases." Semenza, G., Curtius, H.-C., Raunhardt, O. & Muller, M. (1969) Carbohydr. Res.10, 417-428.

Enzymes curated in Swiss-Prot (4 proteins, 4 organisms):
- Ovis aries (Sheep): LCT, Lactase/phlorizin hydrolase (W5PLZ6; physiological direction left-to-right; experimental; PMID:12594539)
- Homo sapiens (Human): LCT, Lactase/phlorizin hydrolase (P09848; physiological direction left-to-right; by similarity)
- Oryctolagus cuniculus (Rabbit): LCT, Lactase/phlorizin hydrolase (P09849; physiological direction left-to-right; by similarity)
- Rattus norvegicus (Rat): Lct, Lactase/phlorizin hydrolase (Q02401; physiological direction left-to-right; by similarity)

Literature: PMID:11106409, PMID:12594539
